LINC00853 (Homo sapiens): relations recorded in Comparative Toxicogenomics Database

LINC00853 is affected by benzo[a]pyrene [PMID 32234424].